Pathway: L-proline biosynthesis
Organism: Streptococcus pyogenes serotype M6 (strain ATCC BAA-946 / MGAS10394)

Class: Amino-acid biosynthesis

Sub-pathway: L-glutamate 5-semialdehyde from L-glutamate
Step 1 of 2: Glutamate 5-kinase, gene proB (M6_Spy1419), UniProt Q5XAK9, EC 2.7.2.11
  L-glutamate + ATP = L-glutamyl 5-phosphate + ADP [RHEA:14877]
  Location: Cytoplasm
  Evidence for the pathway: by sequence model
Step 2 of 2: Gamma-glutamyl phosphate reductase, gene proA (M6_Spy1418), UniProt Q5XAL0, EC 1.2.1.41
  L-glutamate 5-semialdehyde + phosphate + NADP(+) = L-glutamyl 5-phosphate + NADPH + H(+) [RHEA:19541]
  Location: Cytoplasm
  Function: Catalyzes the NADPH-dependent reduction of L-glutamate 5-phosphate into L-glutamate 5-semialdehyde and phosphate. The product spontaneously undergoes cyclization to form 1-pyrroline-5-carboxylate.
  Evidence for the pathway: by sequence model
